Caption: Possible molecular mechanism of microalgal drug loaded nanoformulation in cancer therapy via mitochondrial-induced apoptotic pathway. (a) Attachment od microalgal drug loaded nanoformulation to cell membrane; (b) activation of p53 protein pathway; (c) activation of apoptotic proteins; (d) mitochondrial membrane leakage; (e) release of Cyt-C proteins; (f) activation of CaSpase3; (g) cleavage of nucleus membrane; (h) fragmentation of DNA strands; (i) upregulation of apoptosis inducer genes; (j) downregulation of anti-apoptotic gene; and (k) cell zeiosis (blebbing).
Paper: Developments of Cyanobacteria for Nano-Marine Drugs: Relevance of Nanoformulations in Cancer Therapies. Vivek K. Bajpai, et al. Mar Drugs. 2018 Jun;16(6):179. PMC6024944, F4
Pathway figure: Possible molecular mechanism of microalgal drug loaded nanoformulation in cancer therapy via mitochondrial-induced apoptotic pathway
